Ortholog: TetR/AcrR family transcriptional regulator, transcriptional repressor of aconitase
KEGG ortholog K21962
Symbol: acnR

Functional classification
  KEGG Orthology (KO) > Brite Hierarchies > Protein families: genetic information processing > Transcription factors
  Transcription factors > Prokaryotic type > Helix-turn-helix > TetR/AcrR family

Genes in model organisms
  Mycobacterium tuberculosis H37Rv: Rv1474c

Cross-references
  COG: COG1309

References
  Krug A et al. Identification of AcnR, a TetR-type repressor of the aconitase gene acn in Corynebacterium glutamicum. J Biol Chem 280:585-95 (2005) doi:10.1074/jbc.M408271200
